MNXR200426: reaction in the MetaNetX namespace

Reaction: an L-tyrosyl-[tRNAPhe] + H2O = L-tyrosine + a tRNAPhe
Not balanced or not checked.
Compounds:
- an L-tyrosyl-[tRNAPhe] (MNXM1563153; metacycM:Tyr-tRNAPhe), C37H44N12O23P3*, charge -2, SMILES [*]OP(=O)([O-])OC[C@H]1O[C@@H](N2C=CC(N)=NC2=O)[C@H](O)[C@@H]1OP(=O)([O-])OC[C@H]1O[C@@H](N2C=CC(N)=NC2=O)[C@H](O)[C@@H]1OP(=O)([O-])OC[C@H]1O[C@@H](N2C=NC3=C(N)N=CN=C32)[C@H](OC(=O)[C@@H]([NH3+])CC2=CC=C(O)C=C2)[C@@H]1O
- H2O (WATER; mnx:WATER), H2O, charge 0, SMILES [H]O[H]
- L-tyrosine (MNXM76; chebi:58315), C9H11NO3, charge 0, SMILES [NH3+][C@@H](CC1=CC=C(O)C=C1)C(=O)[O-]
- a tRNAPhe (MNXM90753; metacycM:PHE-tRNAs), C28H34N11O21P3*, charge -3, SMILES [*]OP(=O)([O-])OC[C@H]1O[C@@H](N2C=CC(N)=NC2=O)[C@H](O)[C@@H]1OP(=O)([O-])OC[C@H]1O[C@@H](N2C=CC(N)=NC2=O)[C@H](O)[C@@H]1OP(=O)([O-])OC[C@H]1O[C@@H](N2C=NC3=C(N)N=CN=C32)[C@H](O)[C@@H]1O
EC numbers: 3.1.1

The same reaction in each source database:
- MetaCyc RXN-23958: an L-tyrosyl-[tRNAPhe] + H2O => a tRNAPhe + L-tyrosine + H+
